# ecm interaction
Organism: Homo sapiens
Source: ICELLNET, functional category of intercellular communication
Parent category: receptor

Members (27):
1. ADGRG1, ADGRG6, BCAM, CD44, DDR1, DDR2, ITGA1, ITGA10, ITGA11, ITGA2, ITGA2B, ITGA3, ITGA4, ITGA5, ITGA6, ITGA8, ITGA9, ITGAM, ITGAV, ITGB1, ITGB2, ITGB3, ITGB5, ITGB6, ITGB7, SELL, SELP